Level of organisation: Cellular
Component: process increased apoptosis (MP:0006042), action increased
Upstream events: Lipid Peroxidation; Unfolded Protein Response; Increase, Inflammation; Alteration, lipid metabolism
Downstream events: Neurodegeneration; Increase, Cancer
Taxa (evidence): Homo sapiens (high), Rattus norvegicus (high), Mus musculus (high)
Life stages: All life stages (high)
Sex: Unspecific (high)

Name: General Apoptosis
Key event 1513, AOP-Wiki

Part of:
- CYP2E1 activation and formation of protein adducts leading to neurodegeneration (AOP 260, as key event)
- Reactive Oxygen Species (ROS) formation leads to cancer via inflammation pathway (AOP 505, as key event)
- Reactive Oxygen (ROS) formation leads to cancer via Peroxisome proliferation-activated receptor (PPAR) pathway (AOP 513, as key event)

How it works:
Apoptosis is the programmed cell death in general. This process is well regulated with a sequence of events before cell fragmentation occurs. Changes in the nucleus of a cell are the first step in apoptosis. Before that, other factors such as stress, inflammation, cell damage can induce expression or activation of signal proteins which will activate the pathway for apoptosis. Examples of proteins which are involved in apoptosis are the proteins p53, Bcl-2, JNK, and several caspases. When the first step is taken in the apoptosis process the cell will end in membrane-bounded apoptotic bodies. These bodies are cleared by macrophages or other cells where the degradation process starts within heteorphagosomes.

How it is measured or detected:
There are several possibilities to measure and detect apoptosis, some common techniques are:
- The detection of Lactate dehydrogenase (LDH) and 3-(4,5-dimethylthiazol-2-yl)-2,5-diphenyltetrazoliumbromide (MTT) substances which are released from cells which undergo apoptosis.
- An older but effective technique it the annexin V – affinity assay. The principle of this assay is the high affinity binding between annexin V and phosphatidylserine. In a vital cell there is a membrane lipid asymmetry where phosphatidylserine molecules are facing the cytosol. During apoptosis the membrane lipid asymmetry is lost, and the phosphatidylserine molecules are expressed in the outer membrane. When annexin-V is present in combination with Ca2+ it binds with high affinity to phosphatidylserine. With a hapten label at the annexin-V this process can be detected.
- Another technique is the detection of cleaved caspase-3, which could be done with western blot or enzyme-linked immunosorbent assays.
- Cytochrome c is also a protein which is released in an early stage of apoptosis. Detection of cytochrome c can be done with metal nanoclusters which have a fluorescent probe in addition to western blot assay.

Taxonomic applicability:
Taxonomic: appears to be present broadly among multicellular organisms.

References:
Shtilbans, V., Wu, M. & Burstein, D. E. Evaluation of apoptosis in cytologic specimens. Diagnostic Cytopathology 38, 685–697 (2010).
Wu, J., Sun, J. & Xue, Y. Involvement of JNK and P53 activation in G2/M cell cycle arrest and apoptosis induced by titanium dioxide nanoparticles in neuron cells. Toxicol. Lett. 199, 269–276 (2010).
Redza-Dutordoir, M. & Averill-Bates, D. A. Activation of apoptosis signalling pathways by reactive oxygen species. Biochim. Biophys. Acta - Mol. Cell Res. 1863, 2977–2992 (2016).
Lossi, L., Castagna, C. & Merighi, A. Neuronal cell death: An overview of its different forms in central and peripheral neurons. in Neuronal Cell Death: Methods and Protocols 1–18 (2014). doi:10.1007/978-1-4939-2152-2_1
Van Engeland, M., Nieland, L. J. W., Ramaekers, F. C. S., Schutte, B. & Reutelingsperger, C. P. M. Annexin V-affinity assay: A review on an apoptosis detection system based on phosphatidylserine exposure. Cytometry 31, 1–9 (1998).
Shamsipur, M., Molaabasi, F., Hosseinkhani, S. & Rahmati, F. Detection of Early Stage Apoptotic Cells Based on Label-Free Cytochrome c Assay Using Bioconjugated Metal Nanoclusters as Fluorescent Probes. Anal. Chem. 88, 2188–2197 (2016).